pathway: Isoquinoline alkaloid biosynthesis

ModelSEED model template for fungi. Each reaction is followed by the functional roles that bring it into a model.

NADH + O2 + H+ + Tyramine <=> H2O + NAD + Dopamine (rxn01716; conditional)
  requires: monophenol monooxygenase (EC 1.14.18.1)
Dopamine + Protocatechuatealdehyde <=> H2O + (S)-Norlaudanosoline (rxn02858; conditional)
S-Adenosyl-L-methionine + (S)-Norlaudanosoline <=> S-Adenosyl-homocysteine + H+ + (S)-6-O-Methylnorlaudanosoline (rxn03529; conditional)
S-Adenosyl-L-methionine + (S)-6-O-Methylnorlaudanosoline <=> S-Adenosyl-homocysteine + H+ + (S)-Nororientaline (rxn03528; conditional)
NAD + Morphine <=> NADH + H+ + Morphinone (rxn02565; conditional)
  requires: morphine 6-dehydrogenase (EC 1.1.1.218)
NADP + Morphine <=> NADPH + H+ + Morphinone (rxn02566; conditional)
  requires: morphine 6-dehydrogenase (EC 1.1.1.218)
NADPH + H+ + 1,2-Dehydroreticuline <=> NADP + (R)-Reticuline (rxn03211; conditional)
2 H2O + NADP + Salutaridine <=> NADPH + O2 + H+ + (R)-Reticuline (rxn03212; conditional)
NADP + Salutaridinol <=> NADPH + H+ + Salutaridine (rxn03213; conditional)
  requires: salutaridine reductase (NADPH) (EC 1.1.1.248)
Acetyl-CoA + Salutaridinol <=> CoA + Salutaridinol acetate (rxn03231; conditional)
Salutaridinol acetate <=> Acetate + H+ + Thebaine (rxn11618; gapfilling)
NADP + Codeine <=> NADPH + H+ + Codeinone (rxn03473; conditional)
  requires: codeinone reductase (NADPH) (EC 1.1.1.247)
Codeinone <=> Neopinone (rxn03474; gapfilling)
S-Adenosyl-L-methionine + (S)-3'-Hydroxycoclaurine <=> S-Adenosyl-homocysteine + (S)-Norreticuline (rxn03527; conditional)
S-Adenosyl-L-methionine + (S)-Norreticuline <=> S-Adenosyl-homocysteine + H+ + (+)-Reticuline (rxn03526; conditional)
O2 + (+)-Reticuline <=> H2O2 + H+ + (S)-Scoulerine (rxn02710; conditional)
2 H2O + NADP + (S)-Cheilanthifoline <=> NADPH + O2 + H+ + (S)-Scoulerine (rxn02712; conditional)
2 H2O + NADP + Stylopine <=> NADPH + O2 + H+ + (S)-Cheilanthifoline (rxn03206; conditional)
S-Adenosyl-L-methionine + Stylopine <=> S-Adenosyl-homocysteine + (S)-cis-N-methylstylopine (rxn03207; conditional)
NADPH + O2 + (S)-cis-N-methylstylopine <=> H2O + NADP + Protopine (rxn03215; conditional)
NADPH + O2 + H+ + Protopine <=> H2O + NADP + 6-Hydroxyprotopine (rxn03214; conditional)
6-Hydroxyprotopine <=> 2 H2O + Dihydrosanguinarine (rxn03216; gapfilling)
NADPH + O2 + H+ + Dihydrosanguinarine <=> H2O + NADP + 10-Hydroxydihydrosanguinarine (rxn03217; conditional)
S-Adenosyl-L-methionine + 10-Hydroxydihydrosanguinarine <=> S-Adenosyl-homocysteine + H+ + Dihydrochelirubine (rxn03221; conditional)
O2 + H+ + Dihydrochelirubine <=> H2O2 + Chelirubine (rxn03220; conditional)
NADPH + O2 + H+ + 2 (R)-N-Methylcoclaurine <=> 2 H2O + NADP + Guattegaumerine (rxn03530; conditional)
S-Adenosyl-L-methionine + N-Norreticuline <=> S-Adenosyl-homocysteine + H+ + (R)-Reticuline (rxn03531; conditional)
Tryptamine + Protoemetine <=> H2O + Deoxytubulosine (rxn04124; gapfilling)
H2O + Protoemetine <=> Ankorine (rxn04126; gapfilling)
2 NADP + (R)-Canadine <=> 2 NADPH + H+ + Berberine (rxn04955; conditional)
  requires: berberine reductase (EC 1.5.1.31)
O2 + L-Tyrosine + Tetrahydrobiopterin <=> L-Dopa + 4a-Hydroxytetrahydrobiopterin (rxn04990; conditional)
NADPH + H+ + N-Demethylnarwedine <=> NADP + Norgalanthamine (rxn12088; gapfilling)
S-Adenosyl-L-methionine + Norgalanthamine <=> S-Adenosyl-homocysteine + H+ + Galantamine (rxn12087; conditional)
S-Adenosyl-L-methionine + Isoandrocymbine <=> S-Adenosyl-homocysteine + H+ + O-Methylandrocymbine (rxn12095; conditional)
S-Adenosyl-L-methionine + Floramultine <=> S-Adenosyl-homocysteine + H+ + Kreysigine (rxn12101; conditional)
O2 + 2 Columbamine <=> 2 H2O + 2 Berberine (rxn00035; conditional)
2 O2 + H+ + (S)-Canadine <=> 2 H2O2 + Berberine (rxn02067; conditional)
S-Adenosyl-L-methionine + Columbamine <=> S-Adenosyl-homocysteine + H+ + Palmatine (rxn02641; conditional)
2 NADPH + S-Adenosyl-L-methionine + Palmatine <=> 2 NADP + S-Adenosyl-homocysteine + Corydaline (rxn05008; conditional)
2 O2 + H+ + Isocorypalmine <=> 2 H2O2 + Columbamine (rxn02642; conditional)
S-Adenosyl-L-methionine + (S)-3'-Hydroxy-N-methylcoclaurine <=> S-Adenosyl-homocysteine + H+ + (+)-Reticuline (rxn02711; conditional)
NADPH + O2 + (+)-Reticuline <=> 2 H2O + NADP + (S)-Corytuberine (rxn14005; conditional)
S-Adenosyl-L-methionine + (S)-Corytuberine <=> S-Adenosyl-homocysteine + Magnoflorine (rxn14200; conditional)
S-Adenosyl-L-methionine + (S)-Scoulerine <=> S-Adenosyl-homocysteine + H+ + Isocorypalmine (rxn02713; conditional)
S-Adenosyl-L-methionine + Isocorypalmine <=> S-Adenosyl-homocysteine + H+ + Tetrahydropalmatine (rxn02857; conditional)
  requires: tetrahydrocolumbamine 2-O-methyltransferase (EC 2.1.1.89)
2 O2 + H+ + Tetrahydropalmatine <=> 2 H2O2 + Palmatine (rxn13952; conditional)
NADPH + O2 + (S)-N-Methylcanadine <=> H2O + NADP + Allocryptopine (rxn02715; conditional)
Dopamine + 4-Hydroxyphenylacetaldehyde <=> H2O + (S)-Norcoclaurine (rxn02997; conditional)
S-Adenosyl-L-methionine + (S)-Norcoclaurine <=> S-Adenosyl-homocysteine + H+ + (S)-Coclaurine (rxn03472; conditional)
S-Adenosyl-L-methionine + (S)-Coclaurine <=> S-Adenosyl-homocysteine + H+ + (S)-N-Methylcoclaurine (rxn03208; conditional)
2 H2O + NADP + Berbamunine <=> NADPH + O2 + H+ + (S)-N-Methylcoclaurine + (R)-N-Methylcoclaurine (rxn03210; conditional)
2 H2O + NADP + (S)-Canadine <=> NADPH + O2 + H+ + Isocorypalmine (rxn03051; conditional)
S-Adenosyl-L-methionine + (S)-Canadine <=> S-Adenosyl-homocysteine + (S)-N-Methylcanadine (rxn13993; conditional)
O2 + H+ + Dihydrosanguinarine <=> H2O2 + Sanguinarine (rxn03218; conditional)
S-Adenosyl-L-methionine + 12-Hydroxychelirubine <=> S-Adenosyl-homocysteine + H+ + Dihydromacarpine (rxn03219; conditional)
O2 + H+ + Dihydromacarpine <=> H2O2 + Macarpine (rxn03261; conditional)
NADPH + O2 + H+ + Dihydrochelirubine <=> H2O + NADP + 12-Hydroxychelirubine (rxn03222; conditional)
NADPH + O2 + H+ + (R)-N-Methylcoclaurine + (S)-Coclaurine <=> 2 H2O + NADP + 2'-Norberbamunine (rxn03525; conditional)
NADPH + O2 + H+ + (S)-N-Methylcoclaurine <=> H2O + NADP + (S)-3'-Hydroxy-N-methylcoclaurine (rxn03997; conditional)
Secologanin + Dopamine <=> H2O + Deacetylipecoside (rxn04006; conditional)
Secologanin + Dopamine <=> H2O + Deacetylisoipecoside (rxn04007; conditional)
  requires: deacetylisoipecoside synthase (EC 4.3.3.3)